Genome-scale metabolic model of Staphylococcus epidermidis ATCC 12228 (BioModels MODEL2012220002): sep00627
Organism: Staphylococcus epidermidis ATCC 12228
4 reactions and 4 genes.

1. Acylphosphatase (2) (ACYP_2), EC 3.6.1.7
   Acetyl phosphate + H2O -> Acetate + H+ + Phosphate  (cytosol)
   Genes: NP_764642.1

2. Hypothetical enyme (HYPOE), EC 3.1.3.74
   H2O + Pyridoxamine 5'-phosphate -> Phosphate + Pyridoxamine  (cytosol)
   Genes: NP_764176.1

3. Mannose 6-phosphate phosphatase (MN6PP)
   H2O + D-Mannose 6-phosphate -> D-Mannose + Phosphate  (cytosol)
   Genes: NP_764176.1 or NP_765630.1

4. Pyridoxine 5-phosphate phosphatase (PDXPP), EC 3.1.3.74
   H2O + Pyridoxine 5'-phosphate -> Phosphate + Pyridoxine  (cytosol)
   Genes: NP_764176.1 or NP_764225.1

Genes: NP_764642.1, NP_764176.1, NP_765630.1, NP_764225.1